Reaction: S-adenosyl-L-homocysteine (MNXM1102167) + H(+) (MNXM1) + 3,3'-O-dimethylquercetin (MNXM681007) = S-adenosyl-L-methionine (MNXM1363767) + isorhamnetin (MNXM8774)
Mass and charge balanced.
Compounds:
- S-adenosyl-L-homocysteine (MNXM1102167; chebi:57856), C14H20N6O5S, charge 0, SMILES NC1=NC=NC2=C1N=CN2[C@@H]1O[C@H](CSCC[C@H]([NH3+])C(=O)[O-])[C@@H](O)[C@H]1O
- H(+) (MNXM1; mnx:PROTON), H, charge 1, SMILES [H+]
- 3,3'-O-dimethylquercetin (MNXM681007; chebi:194063), C17H13O7, charge -1, SMILES COC1=C(O)C=CC(C2=C(OC)C(=O)C3=C(C=C([O-])C=C3O)O2)=C1
- S-adenosyl-L-methionine (MNXM1363767; chebi:59789), C15H23N6O5S, charge 1, SMILES C[S+](CC[C@H]([NH3+])C(=O)[O-])C[C@H]1O[C@@H](N2C=NC3=C2N=CN=C3N)[C@H](O)[C@@H]1O
- isorhamnetin (MNXM8774; chebi:144055), C16H11O7, charge -1, SMILES COC1=C(O)C=CC(C2=C(O)C(=O)C3=C(C=C([O-])C=C3O)O2)=C1

The same reaction in each source database:
- MetaCyc: S-adenosyl-L-methionine + isorhamnetin => 3,3'-dimethylquercetin + S-adenosyl-L-homocysteine
- Rhea: isorhamnetin + S-adenosyl-L-methionine = 3,3'-O-dimethylquercetin + S-adenosyl-L-homocysteine + H(+)
- ModelSEED: S-Adenosyl-L-methionine + Isorhamnetin = S-Adenosyl-homocysteine + H+ + 3,3'-dimethylquercetin

Names: 3'-methylquercetin 3-O-methyltransferase
EC numbers: 2.1.1
Source identifiers: MetaCyc RXN-13929, Rhea 74759, ModelSEED rxn42713
MetaNetX MNXR140361
